Protein: ME1 (malic enzyme 1)
Organism: Homo sapiens
Source: PhosphoSitePlus regulatory sites
Protein type: Carbohydrate Metabolism - pyruvate; EC 1.1.1.40; Oxidoreductase
UniProt: P48163

Modified sites with a known effect (2):
- S336 phosphorylation: KKIWLVDsKGLIVKG | domain Malic_M | function: molecular association, regulation; acetylation; intracellular localization; activity, inhibited | process: carcinogenesis, inhibited | protein binding: ME1 (disrupted) | note: protein dimerization decreased; decreases acetylation at K337 | PMID 31735643
- K337 acetylation: KIWLVDSkGLIVKGR | domain Malic_M | function: activity, induced; molecular association, regulation; intracellular localization; phosphorylation | process: carcinogenesis, induced | protein binding: ME1 (induced) | note: decreases phosphorylation at S336; protein dimerization increased | PMID 31735643
